Food Allergy-Induced Autism-Like Behavior is Associated with Gut Microbiota and Brain mTOR Signaling
Food Allergy-Induced Autism-Like Behavior is Associated with Gut Microbiota and Brain mTOR Signaling. Li-Hua Cao, et al. J Asthma Allergy. 2022;15:645-664. PMC9122063, F9

Gut microbiota and mTOR signaling pathway: plays an important role in cow’s mike allergy-associated ASD.

Possible Homo sapiens genes, matched automatically to the figure's text: IL6, IL10, HTR1A, FOS, MTOR, AKT1, IL18, IL33, FOSB, FOSL1, FOSL2, RPS6KB1, RPS6KB2, AKT2, AKT3, SPACA9, SPG21
